ath-miR173-5p
Arabidopsis thaliana, miRTarBase

Content: experimentally tested microRNA to target interactions; genes are those of the organism named

Tested and not found to be a functional target (1):
- AP2 (Integrase-type DNA-binding superfamily protein): In situ hybridization; PMID 12893888
